MNXR119108: reaction in the MetaNetX namespace

Reaction: 3 malonyl-CoA (MNXM1106093) + 5 (S)-methylmalonyl-CoA (MNXM1107904) + 15 H(+) (MNXM1) + 7 NADPH (MNXM738702) = 8 CO2 (MNXM13) + 7 NADP(+) (MNXM5) + 8 CoA (MNXM727276) + Protomycinolide IV (MNXM740269) + 4 H2O (WATER)
Mass and charge balanced.
EC numbers: 2.3.1

The same reaction in each source database:
- MetaCyc RXN-15055: 3 malonyl-CoA + 5 (S)-methylmalonyl-CoA + 7 NADPH + 15 H+ => protomycinolide IV + 8 coenzyme A + 8 CO2 + 4 H2O + 7 NADP+
